Curated chemical-gene interactions, Comparative Toxicogenomics Database
Organism: Canis lupus familiaris

Effects on cell and tissue processes:
- [Microplastics results in increased abundance of the compound] which affects spermatogenesis, in Testis, Spermatozoa (PMID 38745431)

Compound: ABS resin (MeSH C024636)
